neuropeptide Y, Leu(31)-Pro(34)-
Homo sapiens, Comparative Toxicogenomics Database, MeSH C062259

Neuropeptide Y, Leu(31)-Pro(34)- results in increased activity of protein:
- NPY1R (PMID 32956829)
